An enzyme

The enzyme described above: Transferred to 3.4.13.3
EC 3.4.3.3
Class: Hydrolases > Acting on peptide bonds (peptidases) > Dipeptide hydrolases (deleted sub-subclass)

[Comment]
Transferred entry: aminoacyl-histidine dipeptidase. Now EC 3.4.13.3, Xaa-His dipeptidase

[History]
EC 3.4.3.3 created 1961, deleted 1972
